Dermatan sulfate biosynthesis
KEGG network element N01581, Homo sapiens
Type: Reference

[Definition]
Chondroitin -- DSE -> Dermatan -- CHST14 -> Dermatan_4-sulfate

[Steps]
1. Chondroitin is converted or moved to Dermatan by DSE.
2. Dermatan is converted or moved to Dermatan_4-sulfate (Dermatan 4-sulfate) by CHST14.

[Metabolites]
  Chondroitin (C00401)
  Dermatan (C01490)
  Dermatan 4-sulfate (C20908)

[Genes]
  DSE; dermatan sulfate epimerase (GeneID 29940)
  CHST14; carbohydrate sulfotransferase 14 (GeneID 113189)

[Network maps]
  Glycosaminoglycan biosynthesis (nt06029)

[Pathways]
  Glycosaminoglycan biosynthesis - chondroitin sulfate / dermatan sulfate (hsa00532)

[References]
  Mizumoto S and Yamada S. Congenital Disorders of Deficiency in Glycosaminoglycan Biosynthesis. Front Genet 12:717535 (2021) doi:10.3389/fgene.2021.717535
